Schematic diagram for lnc‐NONHSAT233728
Long Noncoding RNA NONHSAT233728.1 Promotes ROS Accumulation and Granulosa Cell Apoptosis by Regulating the MAPK/ERK1/2 Signaling Pathway. Yao Chen, et al. FASEB J. 2025 May 28;39(11). PMC12117357, F6

Schematic diagram for lnc‐NONHSAT233728.1function in women with PCOS. We employed RNA sequencing analysis to identify differentially expressed protein‐coding genes and long noncoding RNA (lncRNA) expression profiles in granulosa cells from women with and without PCOS. It was established that the level of NONHSAT233728.1 was diminished in women with PCOS. The present study demonstrated the role of NONHSAT233728.1 in granulosa cells from patients with PCOS and further investigated the potential mechanism of NONHSAT233728.1 in the KGN cell line. Knockdown of lnc‐NONHSAT233728.1 expression resulted in mitochondrial dysfunction and inflammation, characterized by the accumulation of reactive oxygen species (ROS). We hypothesize that this accumulation activates the endogenous mitochondrial apoptosis pathway, resulting in granulosa cell apoptosis through the MEK/ERK1/2 signaling pathway, which contributes to follicular atresia

Automatic matches of the figure's words to Homo sapiens gene names (unchecked): SCN5A, TMC6, SCARNA10, MAP2K7, MAP2K1, MAP2K2, BCL2, ATP8A2, CXCL8, MAPK3, MAPK1
